Organism: Mus musculus

Receptors in cell-cell communication lists:
1. Chrm1 (Muscarinic acetylcholine receptor M1): listed by CellChatDB v2; Ach signalling; non-protein signaling; PMID 33674322, 25176177
2. Chrm2 (Muscarinic acetylcholine receptor M2): listed by CellChatDB v2; Ach signalling; non-protein signaling; PMID 33674322, 25176177
3. Chrm3 (Muscarinic acetylcholine receptor M3): listed by CellChatDB v2; Ach signalling; non-protein signaling; PMID 33674322, 25176177
4. Chrm4 (Muscarinic acetylcholine receptor M4): listed by CellChatDB v2; Ach signalling; non-protein signaling; PMID 33674322, 25176177
5. Chrm5 (Muscarinic acetylcholine receptor M5): listed by CellChatDB v2; Ach signalling; non-protein signaling; PMID 33674322, 25176177
6. Chrna1+Chrnb1+Chrnd: listed by CellChatDB v2; Ach signalling; non-protein signaling; PMID 33674322, 25176177
7. Chrna3+Chrnb4: listed by CellChatDB v2; Ach signalling; non-protein signaling; PMID 33674322, 25176177
8. Chrna4+Chrnb2: listed by CellChatDB v2; Ach signalling; non-protein signaling; PMID 33674322, 25176177
9. Chrna7 (Neuronal acetylcholine receptor subunit alpha-7): listed by CellChatDB v2; Ach signalling; non-protein signaling; PMID 33674322, 25176177

Ligand: Slc10a4+Chat